Increased plasma estradiol to progesterone ratio (estrogen dominance/unopposed estrogen) leads to Persistent vaginal cornification
Key event relationship 3473, AOP-Wiki
Upstream event: Increased plasma estradiol to progesterone ratio (estrogen dominance/unopposed estrogen)
Downstream event: Persistent vaginal cornification

Part of:
- Decreased, GnRH pulsatility/release leading to estradiol availability, increased via impaired ovulation (AOP 566)

Biological plausibility:
The biological plausibility of the key event relationship is supported by aging rodent females. Reproductive senescence in rodents results from initial centrally mediated changes with alterations in hypothalamic function (Gore, 2000; Kermath, 2012). Female rats and mice proceed through sequential reproductive stages. Female rats undergo a transition from regular estrous cycles to irregular cycles (up to the age of 3- to 7-month-old), followed by persistent estrus (characterized by PVC), then repetitive pseudopregnancy (also called persistent diestrus) and finally anestrus (Finch, 2014; Shirai, 2015). However, there are species and strain differences in the pattern of changes and timing in the onset of reproductive senescence (Vidal, 2017). The tree different pathways of reproductive senescence are represented in Fig. 17 (Finch, 2014) and the pattern and the age at cycle cessation in different strains of rats and mice are available in Table 5 (Nelson, 1982). PE begins to be observed in Sprague-Dawley rats by 6 to 7 months of age (Vidal, 2017) or even earlier (Elridge, 1999). In contrast, Han Wistar rats are reported to have cycle irregularities after 6 months of age and move mainly into persistent diestrus (Mitchard and Klein 2016).
Figure 17. Alternate trajectories of rodent reproductive senescence from (Finch, 2014)
Table 5. Incidence and vaginal cytological status of prolonged cycles in different strains of mouse and rat ranked by age (Nelson, 1982)
In aged rodents showing persistent vaginal cornification, the hormonal profile is characterized by sustained E2 and low P (Finch 2014). This hormonal change is explained by the histopathology of ovary showing numerous follicular cysts (producing estradiol) and lack of corpora lutea (producing progesterone).
The link between increased E2/P4 ratio and PVC has been demonstrated in different strains of both species. In a comparative study between Donryu and Fischer-344 rats, Nagaoka et al., sequentially followed estrous cycles by vaginal smear as well as E2 and P plasma levels, up to the age of 15 months. The E2/P4 ratio was higher in Donryu rats than in F-344 rats from 8 month of age and was about 7 times higher (p < 0.01) at 12-month. In Donryu rats persistent estrous (measured as PVC) appeared in 17% of the 5-month animals, the prevalence increased with age (90% of the 10-month animals while almost all F-344 rats showed a normal estrous cycle up to 8 months, and only a few cases showed persistent estrous thereafter). The authors concluded that the sustained increased E2/P4 ratio observed in Donryu rats may explained the high spontaneous occurrence of uterine endometrial adenocarcinoma in Donryu rats compared to F-344 rats (Nagaoka, 1994). The link between increased E2/P4 and PVC was also showed in aging Long Evans rats (Lu, 1979 and C578L/6J mice (Nelson, 1981) in which increased E2/P4 ratio was observed in PVC rats and mice compared to younger cycling animals.

Empirical evidence:
Atrazine
Several studies in Sprague-Dawley (SD) female rats have shown that prolonged administration of atrazine by diet induced earlier increase of the number of animals displaying PVC. However, only one publication reports the investigation of both the KE upstream and KE downstream events SD rats and Fischer-344 rats.
In a 6-month repeated dose toxicity studies (0, 25, 50 or 400 ppm), the number of animals with persistent estrous at 400 ppm was increased compared to controls from three months onwards (20/90 vs 10/90 at 3 months; 50/90 vs 26/90 at 6 months). A significant increase in percent of total days with estrous was noted in the 400ppm group after three months of treatment (Eldridge, 1999, Simpkins 2011, see also Fig. 18). In a 24-month chronic toxicity studies with interims kills in SD rats (0, 70, 400 ppm with interim kills every 3 months) and Fischer-344 rats (0, 10, 70, 200 or 400 ppm) a dose-dependent increased in the percent days in estrous stage was noted from the 70 ppm SD group after nine months of treatment reaching statistically significance only at time point 9-month). There was no effect of 400ppm atrazine on cyclicity in female Fischer-344 rats. Plasma E2 concentrations were significantly increased from 70 ppm onwards at 3 months in SD rats but not in Fischer rats. No other significant effects on E2 and progesterone were seen in both species (Wetzel, 1994; US EPA 2000; USEPA, 2018). However, when calculating the E2/P4 ratio from the data reported in Wetzel, 1994, a dose-dependent increased of E2/P4 ratio is noted at 3- and 9-month time points in SD female rats while no effect was observed in female Fischer-344 rats (Table 6).
Figure 18. (b) Dose- and time-dependent effect of 0, 25, 50, or 400 ppm atrazine administered in the diet on the percent days in estrous in female SD rat (b) Comparison of the dose- and the time-dependent effects of atrazine administered at dietary concentrations of 0, 70, or 400 ppm on the percent days in estrous in female SD rats (c) Atrazine administered at dietary concentrations of 70 or 400 ppm had no effect on the percent days in estrous in female Fischer 344 rats (Simpkins, 2011)
| E2/P4 ratio
Time (month) | SD | Fischer 344
| 0 | 70 | 400 | 0 | 400
1 | 0.46 | 0.19 | 0.57 | 0.44 | 0.30
3 | 0.22 | 0.68 | 1.27 | 0.83 | 1.24
9 | 1.97 | 2.52 | 4.22 | 0.94 | 0.96
12 | 3.28 | 1.81 | 3.66 | 0.33 | 0.17
15 | 1.22 | 3.85 | 0.77 | 0.20 | 0.15
18 | 0.19 | 1.38 | 1.27 | 0.10 | 0.20
24 | 0.75 | 0.26 | 0.23 | 0.02 | 0.01
Table 6. E2/P4 ratio calculated from Wetzel, 1994 data
These different studies are thoroughly assessed in different available documents of US EPA evaluation (Issues Pertaining to Atrazine Cancer Risk Assessment, US EPA 2000 https://archive.epa.gov/scipoly/sap/meetings/web/html/062700_mtg.html,)
GnRH antagonist Cetrorelix
After 30-day intramuscularly treatment of Cetrorelix (depot formulation corresponding to 20–24 µg/kg per day) in SD females (proestrous at day 0) Estradiol levels in the group given Cetrorelix were significantly reduced (P < 0.01) by 30% on day 4 of the experiment but returned to control values after day 10. While progesterone levels decreased in the treated rats by more than 50% on day 4 and remained at this significantly lower level (P < 0.01) through the entire experiment, resulting in an increased E2/P4 ratio (Fig. 21).
The treatment induced prolonged (4–6 days) diestrous phase followed from day 6 by persistent estrous smears in most rats (75.5% of the smears examined between days 6 and 30 showed estrous) (Horvath, 2004, see also Fig 19).
Figure 19. Effect of Cetrorelix pamoate on serum E2 and P4 in female rats during the treatment (b1 and c1: serum E2 and P in control female rats at different stages of estrous cycle (Horvath, 2004)
Dose and temporal concordance
- Atrazine: The dose and temporal concordance is well demonstrated in the only study available investigating both the up and downstream KEs. However only two dose levels were tested (Table 7).
- Cetrorelix: only one dose was tested and the experiment lasted only 30 days, which significantly limit the evaluation of the dose and temporal concordance (Table 7).
Table 7. Dose and temporal concordance studies
Species, life-stage, sex tested | Stressor(s) | Upstream Effect: plasma E2/P4 ratio (Y/N) | Downstream Effect: on increased E2 availability PVC (Y/N) | Effect on increased plasma E2/P4 ratio (descriptive) | Effect on increased E2 availability in uterus (descriptive) | Citation
In vivo
SD female rats 24 months diet 0, 70 or 400 ppm (0, 4.23 or 26.23 mg/kg bw per day) | Atrazine | Y | Y | E2/P4 ratio: dose response increased from 70 ppm at Month-3 and Month-9. | Month-9: statistically significant ↑ % total days in Estrous 34.3%, 44.8% at 70 and 400 ppm respectively vs 24.2% in controls | Wetzel 1994 Eldridge 1994 Also reported in US EPA 2000 and 2018
SD female rats 0, 30-day (IM depot formulation) (corresponding to 20–24 µg/kg per day) | Cetrorelix | Y | Y | E2: 30% ↓ on D4 Then returns to control values P: ↓50% * of D4 remained low until the end of the experiment. | Persistent Diestrous up to D6 Persistent Estrous from D6 to D20 (75.5% of vaginal smear smears estrous stage) | Horvath, 2004
Dose and temporal concordance
See Annex B.3.

Uncertainties and inconsistencies:
- Only two stressors have been investigated. The dose and temporal concordance should be further substantiated with other stressors.
- E2 bioavailability in uterus was not measure directly in any of the studies reported: the empirical evidence of the KER relies on the indirect measurement of the downstream KE (i.e., the surrogate event PVC). It should be highlighted that Atrazine was negative in a uterotrophic bioassay performed in ovariectomized SD females which is not considered as an uncertainty but rather supports that atrazine does not exhibit a direct estrogenic activity. An intact HPG axis is necessary which is not the case in ovariectomized females.
- Sex hormone measurements are rarely carried out in female rodents' studies, which limits the investigation of the empirical evidence of this KER.
- Characteristics of reproductive aging in the female rats varies among strains (Chapin, 1996; Finch, 2014). This could explain the discrepancies of the results observed between SD and Fischer female rats exposed to atrazine.
- The internal quality of the primary research study used to substantiate the empirical evidence has not been evaluated (recommendation).

References:
Eldridge JC, Tennant MK, Wetzel LT, Breckenridge CB and Stevens JT, 1994. Factors affecting mammary tumor incidence in chlorotriazine-treated female rats: hormonal properties, dosage, and animal strain. Environ Health Perspect, 102 Suppl 11:29-36. doi: 10.1289/ehp.94102s1129
Eldridge JC, Wetzel LT and Tyrey L, 1999. Estrous cycle patterns of Sprague-Dawley rats during acute and chronic atrazine administration. Reprod Toxicol, 13:491-499. doi: 10.1016/s0890-6238(99)00056-8
Finch CE, 2014. The menopause and aging, a comparative perspective. J Steroid Biochem Mol Biol, 142:132-141. doi: 10.1016/j.jsbmb.2013.03.010
Gore AC, Oung T, Yung S, Flagg RA and Woller MJ, 2000. Neuroendocrine mechanisms for reproductive senescence in the female rat: gonadotropin-releasing hormone neurons. Endocrine, 13:315-323. doi: 10.1385/endo:13:3:315
Horvath JE, Toller GL, Schally AV, Bajo AM and Groot K, 2004. Effect of long-term treatment with low doses of the LHRH antagonist Cetrorelix on pituitary receptors for LHRH and gonadal axis in male and female rats. Proc Natl Acad Sci U S A, 101:4996-5001. doi: 10.1073/pnas.0400605101
Kermath BA and Gore AC, 2012. Neuroendocrine control of the transition to reproductive senescence: lessons learned from the female rodent model. Neuroendocrinology, 96:1-12. doi: 10.1159/000335994
Mitchard TL and Klein S, 2016. Reproductive senescence, fertility and reproductive tumour profile in ageing female Han Wistar rats. Exp Toxicol Pathol, 68:143-147. doi: 10.1016/j.etp.2015.11.006
Nagaoka T, Takeuchi M, Onodera H, Matsushima Y, Ando-Lu J and Maekawa A, 1994. Sequential observation of spontaneous endometrial adenocarcinoma development in Donryu rats. Toxicol Pathol, 22:261-269. doi: 10.1177/019262339402200304
Shirai N, Houle C and Mirsky ML, 2015. Using Histopathologic Evidence to Differentiate Reproductive Senescence from Xenobiotic Effects in Middle-aged Female Sprague-Dawley Rats. Toxicol Pathol, 43:1158-1161. doi: 10.1177/0192623315595137
Simpkins JW, Swenberg JA, Weiss N, Brusick D, Eldridge JC, Stevens JT, Handa RJ, Hovey RC, Plant TM, Pastoor TP and Breckenridge CB, 2011. Atrazine and breast cancer: a framework assessment of the toxicological and epidemiological evidence. Toxicol Sci, 123:441-459. doi: 10.1093/toxsci/kfr176
USEPA, online. Issues Pertaining to Atrazine Cancer Risk Assessment. Available online: https://archive.epa.gov/scipoly/sap/meetings/web/html/062700_mtg.html
USEPA, online. Atrazine. Draft human health risk assessment for registration review. In atrazine registration review. . Available online: https://www.govinfo.gov/content/pkg/FR-2018-07-26/pdf/2018-15998.pdf
Vidal JD, 2017. The Impact of Age on the Female Reproductive System. Toxicol Pathol, 45:206-215. doi: 10.1177/0192623316673754
Wetzel LT, Luempert LG, 3rd, Breckenridge CB, Tisdel MO, Stevens JT, Thakur AK, Extrom PJ and Eldridge JC, 1994. Chronic effects of atrazine on estrus and mammary tumor formation in female Sprague-Dawley and Fischer 344 rats. J Toxicol Environ Health, 43:169-182. doi: 10.1080/15287399409531913